2 L-cysteine = S-sulfanyl-L-cysteine + L-alanine
Rhea reaction RHEA:78543

Participants:
- 2 x L-cysteine [L-cysteine zwitterion]: CHEBI:35235; formula C3H7NO2S, charge 0; SMILES [NH3+][C@@H](CS)C(=O)[O-]
- S-sulfanyl-L-cysteine [3-disulfanyl-L-alanine zwitterion]: CHEBI:58591; formula C3H7NO2S2, charge 0; SMILES [NH3+][C@@H](CSS)C(=O)[O-]
- L-alanine [L-alanine zwitterion]: CHEBI:57972; formula C3H7NO2, charge 0; SMILES C[C@H]([NH3+])C(=O)[O-]
Reaction SMILES (left to right): [NH3+][C@@H](CS)C(=O)[O-].[NH3+][C@@H](CS)C(=O)[O-]>>[NH3+][C@@H](CSS)C(=O)[O-].C[C@H]([NH3+])C(=O)[O-]
Status: approved, chemically balanced.

Enzymes curated in Swiss-Prot (5 proteins, 5 organisms):
- Homo sapiens (Human): CARS2, Probable cysteine--tRNA ligase, mitochondrial (Q9HA77; physiological direction left-to-right; experimental; PMID:29079736)
- Bos taurus (Bovine): CARS2, Cysteine--tRNA ligase, mitochondrial (Q2KIF8; physiological direction left-to-right; by similarity)
- Mus musculus (Mouse): Cars2, Probable cysteine--tRNA ligase, mitochondrial (Q8BYM8; physiological direction left-to-right; by similarity)
- Xenopus laevis (African clawed frog): cars2, Probable cysteine--tRNA ligase, mitochondrial (Q6PA41; physiological direction left-to-right; by similarity)
- Xenopus tropicalis (Western clawed frog) (Silurana tropicalis): cars2, Probable cysteine--tRNA ligase, mitochondrial (Q6DJ95; physiological direction left-to-right; by similarity)

Literature: PMID:29079736, PMID:29748969
